Regulon: FruR regulon
Species: Edwardsiella tarda EIB202
Database: RegPrecise 3
Biological process: Central carbohydrate metabolism
Effector: Fructose-1-phosphate; Fructose-1,6-diphosphate
Regulator family: LacI
Regulator locus tag: ETAE_0627
Regulog: FruR - Enterobacteriales
Regulator type: Transcription factor
Regulation mode: activator (repressor)
Size: 34 genes in 13 operons
Method: comparative genomics reconstruction; positions are relative to the first gene's start codon

Regulated operons:
Operon fruB-fruK-fruA
  Site: GCTGAAACGATTCAAT at -56 (score 5.3)
  fruB (ETAE_2303): Fructose-specific phosphocarrier protein HPr (EC 2.7.1.69) / PTS system, fructose-specific IIA component (EC 2.7.1.69)
  fruK (ETAE_2302): 1-phosphofructokinase (EC 2.7.1.56)
  fruA (ETAE_2301): PTS system, fructose-specific IIB component (EC 2.7.1.69) / PTS system, fructose-specific IIC component (EC 2.7.1.69)
Operon pfkA
  Site: CCTGAATCAATTCAGC at -219 (score 5.1)
  pfkA (ETAE_3450): 6-phosphofructokinase (EC 2.7.1.11)
Operon pykF
  Site: GTTGAATGGTTTCAGC at -230 (score 5.1)
  pykF (ETAE_1850): Pyruvate kinase (EC 2.7.1.40)
Operon ppsA
  Site: GGTGTAACGATTCACC at -113 (score 4.4)
  ppsA (ETAE_1789): Phosphoenolpyruvate synthase (EC 2.7.9.2)
Operon manX-manY-manZ
  Site: CCTGAATCGATTCATA at -192 (score 4.5)
  manX (ETAE_1559): PTS system, mannose-specific IIA component (EC 2.7.1.69) / PTS system, mannose-specific IIB component (EC 2.7.1.69)
  manY (ETAE_1558): PTS system, mannose-specific IIC component (EC 2.7.1.69)
  manZ (ETAE_1557): PTS system, mannose-specific IID component (EC 2.7.1.69)
Operon ptsH-ptsI-crr
  Site: GCTGAATCGATTTAAC at -211 (score 5.1)
  ptsH (ETAE_1132): PTS family, Hpr protein, phosphohistidinoprotein-hexose phosphotransferase
  ptsI (ETAE_1131): Phosphoenolpyruvate-protein phosphotransferase of PTS system (EC 2.7.3.9)
  crr (ETAE_1130): PTS system, glucose-specific IIA component (EC 2.7.1.69)
Operon epd-pgk-fbaA
  Site: GCTGAAGCGTTTCAGT at -136 (score 5.4)
  epd (ETAE_2958): D-erythrose-4-phosphate dehydrogenase (EC 1.2.1.72)
  pgk (ETAE_2957): Phosphoglycerate kinase (EC 2.7.2.3)
  fbaA (ETAE_2956): Fructose-bisphosphate aldolase class II (EC 4.1.2.13)
Operon nuoA-nuoB-nuoD-nuoE-nuoF-nuoG-nuoH-nuoI-nuoJ-nuoK-nuoL-nuoM-nuoN
  Site: GCTGGAGCGATTCGGC at -135 (score 4.7)
  nuoA (ETAE_2385): NADH dehydrogenase I chain A
  nuoB (ETAE_2384): NADH dehydrogenase I chain B
  nuoD (ETAE_2383): NADH dehydrogenase I chain C,D
  nuoE (ETAE_2382): NADH dehydrogenase I chain E
  nuoF (ETAE_2381): NADH dehydrogenase I chain F
  nuoG (ETAE_2380): NADH dehydrogenase I chain G
  nuoH (ETAE_2379): NADH dehydrogenase I chain H
  nuoI (ETAE_2378): NADH dehydrogenase I chain I
  nuoJ (ETAE_2377): NADH dehydrogenase I chain J
  nuoK (ETAE_2376): NADH dehydrogenase I chain K
  nuoL (ETAE_2375): NADH dehydrogenase I chain L
  nuoM (ETAE_2374): NADH dehydrogenase I chain M
  nuoN (ETAE_2373): NADH dehydrogenase I chain N
Operon dctA
  Site: TCTTATGCGTTTCAGC at -157 (score 4)
  dctA (ETAE_3379): Aerobic C4-dicarboxylate transporter for fumarate, L-malate, D-malate, succunate, aspartate
Operon crp
  Site: GCTGAAGCGAGACAGT at -242 (score 4.5)
  crp (ETAE_3299): Catabolite gene activator (cAMP receptor protein), CRP family
Operon adhE
  Site: GCTGAATGGTGTCAGC at -288 (score 4.7)
  adhE (ETAE_1508): Alcohol dehydrogenase (EC 1.1.1.1); Acetaldehyde dehydrogenase (EC 1.2.1.10)
Operon tpiA
  Site: GTTGAACCGATTAAGC at -170 (score 4.6)
  tpiA (ETAE_3449): Triosephosphate isomerase (EC 5.3.1.1)
Operon gapA-yeaD
  Site: ATTGACACGATTCCGC at -87 (score 3.7)
  gapA (ETAE_1483): NAD-dependent glyceraldehyde-3-phosphate dehydrogenase (EC 1.2.1.12)
  yeaD (ETAE_1482): Aldose 1-epimerase family protein YeaD
